Famoxadone: biotransformation pathway (enviPath, EAWAG-SOIL)

The main degradation products of famoxadone were bound residues and carbon dioxide. The mineralisation was moderate. The four minor degradation products, IN-MN467, IN-MN468, IN-KZ007 and ON-JS940 were extracted from the soil. Metabolites IN-MN467 and IIN-MN468 are isomeric forms of the same metabolite. These minor isomeric metabolites were generally moderately degraded with a half-life between 4 to 84 days.